# Squamous cell carcinoma of esophagus
Organism: Homo sapiens
Source: DisGeNet, disease

Members (87):
1. ABCC2, ADCYAP1, ADH1B, AJUBA, ALDH2, ANXA1, ATP1B2, B2M, BLVRB, BUB1B, CA1, CA2, CALR, CAPZA1, CCHCR1, CCND1, CDKN1A, CDKN2A, CFL1, CLIC1, CRABP1, CREBBP, CSTB, CTNNB1, CYP26B1, CYP2A6, DLEC1, EGFR, EP300, FASN, FAT1, FAT2, FAT3, FAT4, FBXW7, FKBP1A, GDI2, GLO1, GSTO1, GSTT1, H2BC14, HIF1A, HMGB1, HSPA5, KDM6A, KMT2C, KMT2D, KRT13, KRT14, KRT17
2. KRT19, LOXL2, LTA, MAD2L1, MGMT, NFE2L2, NOTCH1, NOTCH2, NOTCH3, PFN1, PLCE1, PRDX1, PSME1, PSME2, PTGS2, RB1, RNF6, SERPINB3, SFN, SLC39A6, SLC52A3, SOD2, SOX2, STING1, TAGLN, TCN2, TGFBR2, TNFAIP8, TNXB, TP53, TPI1, TPM1, TPM2, TXNDC17, TYMP, WWOX, XRCC1